MNXR133871: [heparan sulfate]-glucosamine N-sulfotransferase

Reaction: Glucuronyl-glucosamine (MNXM164808) + acetate (MNXM26) = Glucuronyl-N-acetylglucosamine (MNXM167817) + H2O (WATER)
Not balanced or not checked.
Compounds:
- Glucuronyl-glucosamine (MNXM164808; sabiorkM:23693)
- acetate (MNXM26; chebi:30089), C2H3O2, charge -1, SMILES CC(=O)[O-]
- Glucuronyl-N-acetylglucosamine (MNXM167817; sabiorkM:23682), C14H23NO12, charge 0, SMILES CC(O)=N[C@@H]1[C@@H](O)[C@H](O)[C@@H](CO)OC1(O)C1O[C@H](C(=O)O)[C@@H](O)[C@H](O)[C@H]1O
- H2O (WATER; mnx:WATER), H2O, charge 0, SMILES [H]O[H]
EC numbers: 2.8.2.8 ([heparan sulfate]-glucosamine N-sulfotransferase)

The same reaction in each source database:
- SABIO-RK 9643: H2O + Glucuronyl-N-acetylglucosamine = Acetate + Glucuronyl-glucosamine
